Drug group: Mibefradil
KEGG drug group DG00328

Class:
Cardiovascular agent
DG01575  Calcium channel blocker
DG01573  Calcium channel T type blocker
Metabolizing enzyme inhibitor
DG01634  CYP1A2 inhibitor
DG01645  CYP2D6 inhibitor
DG02852  CYP3A/CYP3A4 inhibitor

Members:
D08217  Mibefradil (INN)
D05024  Mibefradil dihydrochloride (USAN)

Comment:
ATC code: C08CX01
